Ortholog: mitochondrial calcium uniporter regulator 1
KEGG ortholog K22137
Symbol: MCUR1

Functional classification:
* KEGG Orthology (KO) > Brite Hierarchies > Protein families: genetic information processing > Mitochondrial biogenesis
* Mitochondrial biogenesis > Mitochondrial protein import machinery > Inner mambrane > Mitochondrial calcium uniporter complex

Genes in model organisms:
* Homo sapiens (human): MCUR1
* Mus musculus (house mouse): Mcur1
* Rattus norvegicus (rat): Mcur1
* Danio rerio (zebrafish): mcur1

References:
* Vais H et al. MCUR1, CCDC90A, Is a Regulator of the Mitochondrial Calcium Uniporter. Cell Metab 22:533-5 (2015) PMID:26445506
* Paupe V et al. CCDC90A (MCUR1) is a cytochrome c oxidase assembly factor and not a regulator of the mitochondrial calcium uniporter. Cell Metab 21:109-16 (2015) PMID:25565209
